Category: M17: Leucyl aminopeptidase
Organism: Homo sapiens
Source: scConnect, family

Members (2):
1. LAP3, NPEPL1